AREG (amphiregulin)
Homo sapiens, OmniPath curated transcription factor targets

Targets, with the resources that list them (1):
- YAP1 (Yes1 associated transcriptional regulator): KEGG
